Excitatory Neural Signalling Through 5-HTR 7 and Serotonin
Source: PathBank, through Pathway Commons. Organism: Homo sapiens.
Genes (13): ADCY2, GNAS, GNB1, GNGT1, HTR4, HTR6, HTR7, PPP1CA, PRKACB, PRKAR1A, PRKAR1B, PRKAR2A, PRKAR2B
Small molecules (5): 3',5'-cyclic AMP; ATP; diphosphate(4-); phosphate(3-); serotonin
The pairs below are inferred automatically from reactions and complexes. Any citations are for those, not for the pair itself.

Network:
- ADCY2 changes the state of PRKAR1A, PRKAR1B, PRKAR2A, PRKAR2B [PMID 1677768, 2001286, 2114169, 3104109, 6328915, 7589461 and 23 more].
- GNAS changes the state of PRKAR1A, PRKAR1B [PMID 1677768, 2001286, 2114169, 3104109, 6328915, 7589461 and 26 more]; PRKAR2A, PRKAR2B [PMID 1677768, 2001286, 2114169, 3104109, 6328915, 7589461 and 23 more].
- ATP is consumed under control of ADCY2 [PMID 7814360, 12834807, 14734786]; GNAS.
- ATP is used to produce 3',5'-cyclic AMP [PMID 6285339, 7814360, 12724328, 12834807, 14734786, 15521361]; diphosphate(4-).
- ADCY2 controls production of 3',5'-cyclic AMP [PMID 7814360, 12834807, 14734786]; diphosphate(4-).
- GNAS controls production of 3',5'-cyclic AMP [PMID 11895442, 12724320, 15598656]; diphosphate(4-).
- Each of PPP1CA, PRKACB controls production of phosphate(3-).
- Each of HTR4, HTR6, HTR7 controls transport of the chemical serotonin.
- PRKACB controls transport of the chemical 3',5'-cyclic AMP.
- Found in complexes with one another: GNAS, GNB1, GNGT1 [PMID 9739091, 15782186, 25733868].